MYLKs (Myosin light chain kinases)
Signalling relations curated in SPIKE. Organism: Homo sapiens.

Family with members: MYLK4, MYLK2, MYLK, MYLK3